Biosynthesis of verlamelin in Lecanicillium sp. HF627

Organism: Lecanicillium sp. HF627 (NCBI taxon 1411983)
Biosynthetic class: NRPS, Type I
Locus: AB862312.1
Annotation: completeness unknown, quality questionable, entry retired (Retired in the 2.0 release for unknown reasons).

Compounds
- verlamelin: C45H71N7O11, 885.5212 Da; SMILES CCCCCCCCCC1CCCC(=O)NC(C(=O)NC(C(=O)N2CCCC2C(=O)NC(C(=O)NC(C(=O)NC(C(=O)O1)C(C)C)CC3=CC=CC=C3O)CCC(=O)N)C)C(C)O; database ids pubchem:194619

References: PMID 24848421